EC 6.2.1.52: L-firefly luciferin-CoA ligase (BRENDA)

Protein in Photinus pyralis: studied in [Nakamura 2005, Fraga 2004, Marques 2009, Leitao 2010]
Natural substrates and products in Photinus pyralis: ATP + L-firefly luciferin + CoA -> AMP + diphosphate + L-firefly luciferyl-CoA [Nakamura 2005, Fraga 2004, Marques 2009, Leitao 2010]
Inhibitors (-) in Photinus pyralis: D-luciferin [Nakamura 2005]; 2-(4-benzoylphenyl)thiazole-4-carboxylic acid (competitive inhibitor) [Leitao 2010]; 2-benzothiazole sulfonic acid (competitive inhibitor) [Leitao 2010]; 2-Cyano-4-hydroxybenzothiazole [Leitao 2010]; 2-Cyano-5-methoxybenzothiazole [Leitao 2010]; 2-Cyano-6-chlorobenzothiazole [Leitao 2010]; 2-cyano-6-hydroxybenzothiazole [Leitao 2010]; 2-cyano-6-methoxybenzothiazole [Leitao 2010]; 5'-O-[(N-dehydroluciferyl)-sulfamoyl]-adenosine [Leitao 2010]; 5,5-dimethylluciferin [Leitao 2010]; 5-(cis)-methylluciferin [Leitao 2010]; 5-(trans)-methylluciferin [Leitao 2010]; 6'-Acetylaminoluciferin [Leitao 2010]; 6'-Aminoluciferin [Leitao 2010]; 6'-Chloroluciferin [Leitao 2010]; 6'-deshydroxyluciferin [Leitao 2010]; 6'-Ethoxyluciferin [Leitao 2010]; 6'-Methoxyluciferin [Leitao 2010]; 6'-methylluciferin [Leitao 2010]; 6-(4-hydoxyphenyl)hexanoic acid (competitive inhibitor) [Leitao 2010]; 6-Hydroxybenzothiazole [Leitao 2010]; 6-methoxydehydroluciferin [Leitao 2010]; Benzothiazole [Leitao 2010]; D-naphthylluciferin [Leitao 2010]; D-quinolylluciferin [Leitao 2010]; Decarboxyluciferin [Leitao 2010]; dehydroluciferyl-CoA [Leitao 2010]; ethyl 2-benzothiazolesulfonate (competitive inhibitor towards luciferin, non-competitive inhibitor towards ATP) [Leitao 2010]; Homoluciferin [Leitao 2010]; methyl 4-nitrobenzenesulfonate [Leitao 2010]; oxyluciferin (competitive inhibitor) [Leitao 2010]
IC50 in Photinus pyralis: 0.135 mM for D-luciferin (at 25°C, pH not specified in the publication) [Nakamura 2005]
KM in Photinus pyralis: 0.0982 mM for L-firefly luciferin (at 25°C, pH not specified in the publication) [Nakamura 2005]
Names used in Photinus pyralis: luciferyl-CoA synthetase [Nakamura 2005]; firefly luciferase [Fraga 2004]; long-chain fattyacyl-CoA synthetase [Leitao 2010]; Luc [Leitao 2010]

Protein in Aquatica lateralis: studied in [Kato 2007]
Natural substrates and products in Aquatica lateralis: ATP + L-firefly luciferin + CoA -> AMP + diphosphate + L-firefly luciferyl-CoA [Kato 2007]
Substrates and products in Aquatica lateralis: ATP + 2-(4-chlorophenoxy)propanoic acid + CoA -> AMP + diphosphate + 2-(4-chlorophenoxy)propanoyl-CoA [Kato 2007]; ATP + 2-methyl-3-phenylpropanoic acid + CoA -> AMP + diphosphate + 2-methyl-3-phenylpropanoyl-CoA [Kato 2007]; ATP + 2-phenyl-3-methylbutanoic acid + CoA -> AMP + diphosphate + 2-phenyl-3-methylbutanoyl-CoA [Kato 2007]; ATP + 2-phenylbutanoic acid + CoA -> AMP + diphosphate + 2-phenylbutanoyl-CoA [Kato 2007]; ATP + 2-phenylpentanoic acid + CoA -> AMP + diphosphate + 2-phenylpentanoyl-CoA [Kato 2007]; ATP + 2-phenylpropanoic acid + CoA -> AMP + diphosphate + 2-phenylpropanoyl-CoA [Kato 2007]; ATP + D-firefly luciferin + CoA -> AMP + diphosphate + D-firefly luciferyl-CoA [Kato 2007]; ATP + flurbiprofen + CoA -> AMP + diphosphate + flurbiprofenyl-CoA [Kato 2007]; ATP + ibuprofen + CoA -> AMP + diphosphate + ibuprofenyl-CoA [Kato 2007]; ATP + ketoprofen + CoA -> AMP + diphosphate + ketoprofenyl-CoA [Kato 2007]; ATP + naproxen + CoA -> AMP + diphosphate + naproxenyl-CoA [Kato 2007]; ATP + tropic acid + CoA -> AMP + diphosphate + tropyl-CoA [Kato 2007]
Metals and ions in Aquatica lateralis: Mg2+ (required) [Kato 2007]
KM in Aquatica lateralis: 0.22 mM for Ketoprofen (at pH 7.0 and 30°C) [Kato 2007]
kcat in Aquatica lateralis: 0.11 s-1 for Ketoprofen (at pH 7.0 and 30°C) [Kato 2007]
Names used in Aquatica lateralis: LUC-H [Kato 2007]

Protein in Zophobas atratus: studied in [Prado 2011, Viviani 2010]
Natural substrates and products in Zophobas atratus: ATP + L-firefly luciferin + CoA -> AMP + diphosphate + L-firefly luciferyl-CoA [Prado 2011, Viviani 2010]
KM in Zophobas atratus: 0.26 mM for ATP (at pH 8.5, temperature not specified in the publication) [Viviani 2010]; 0.8 mM for L-firefly luciferin (at pH 8.5, temperature not specified in the publication) [Viviani 2010]
kcat in Zophobas atratus: 0.0015 s-1 for ATP (at pH 8.5, temperature not specified in the publication) [Viviani 2010]; 0.0015 s-1 for L-firefly luciferin (at pH 8.5, temperature not specified in the publication) [Viviani 2010]
Variants in Zophobas atratus: I327T (the mutation improved the luminescence activity, resulting in a broad and 15 nm blue-shifted luminescence spectrum) [Prado 2011]
Subunits in Zophobas atratus: x * 57000, SDS-PAGE [Viviani 2010]
pH optimum in Zophobas atratus: 8.5 [Viviani 2010]
Cloning in Zophobas atratus: expressed in Escherichia coli BL21(DE3) cells [Viviani 2010]
Purification in Zophobas atratus: MiniQ anion exchange column chromatography, and Superdex 200 gel filtration [Viviani 2010]
Names used in Zophobas atratus: protoluciferase [Prado 2011, Viviani 2010]

Protein in Luciola cruciata: studied in [Maeda 2017]
Natural substrates and products in Luciola cruciata: ATP + L-firefly luciferin + CoA <=> AMP + diphosphate + L-firefly luciferyl-CoA [Maeda 2017]
Inhibitors (-) in Luciola cruciata: DL-alpha-lipoic acid [Maeda 2017]
Cloning in Luciola cruciata: expressed in Escherichia coli BL21(DE3) cells [Maeda 2017]
Names used in Luciola cruciata: LUC-G [Maeda 2017]

References:
[Nakamura 2005] Nakamura, M.; Maki, S.; Amano, Y.; Ohkita, Y.; Niwa, K.; Hirano, T.; Ohmiya, Y.; Niwa, H. Firefly luciferase exhibits bimodal action depending on the luciferin chirality (2005), Biochem. Biophys. Res. Commun., 331, 471-475 .
[Maeda 2017] Maeda, J.; Kato, D.; Okuda, M.; Takeo, M.; Negoro, S.; Arima, K.; Ito, Y.; Niwa, K. Biosynthesis-inspired deracemizative production of D-luciferin by combining luciferase and thioesterase (2017), Biochim. Biophys. Acta, 1861, 2112-2118 .
[Fraga 2004] Fraga, H.; Esteves Da Silva, J.; Fontes, R. Identification of luciferyl adenylate and luciferyl coenzyme A synthesized by firefly luciferase (2004), ChemBioChem, 5, 110-115 .
[Kato 2007] Kato, D.; Teruya, K.; Yoshida, H.; Takeo, M.; Negoro, S.; Ohta, H. New application of firefly luciferase - it can catalyze the enantioselective thioester formation of 2-arylpropanoic acid (2007), FEBS J., 274, 3877-3885 .
[Marques 2009] Marques, S.; Esteves Da Silva, J. Firefly bioluminescence A mechanistic approach of luciferase catalyzed reactions (2009), IUBMB Life, 61, 6-17 .
[Leitao 2010] Leitao, J.; Esteves da Silva, J. Firefly luciferase inhibition (2010), J. Photochem. Photobiol. B, 101, 1-8 .
[Prado 2011] Prado, R.; Barbosa, J.; Ohmiya, Y.; Viviani, V. Structural evolution of luciferase activity in Zophobas mealworm AMP/CoA-ligase (protoluciferase) through site-directed mutagenesis of the luciferin binding site (2011), Photochem. Photobiol. Sci., 10, 1226-1232 .
[Viviani 2010] Viviani, V.; Scorsato, V.; Prado, R.; Pereira, J.; Niwa, K.; Ohmiya, Y.; Barbosa, J. The origin of luciferase activity in Zophobas mealworm AMP/CoA-ligase (protoluciferase) Luciferin stereoselectivity as a switch for the oxygenase activity (2010), Photochem. Photobiol. Sci., 9, 1111-1119 .